Defb12 (MGI:MGI:1924924)
GO-CAM causal activity model. Organism: Mus musculus.

Annotated activities:
- Defb12 acts causally upstream of or within defense response to Gram-negative bacterium [direct assay: PMID 12193721]
- Defb12 has no recorded molecular function [no data found: GO_REF:0000015]